Pathway figure: Model describing the effect of a synergy between extracellular TGFB1 and Hsp90B on downstream signalling in colon cancer cells
Paper: Extracellular Hsp90 and TGFβ regulate adhesion, migration and anchorage independent growth in a paired colon cancer cell line model. Jo-Anne de la Mare, et al. BMC Cancer. 2017;17:202. PMC5356307, F7
Candidate Homo sapiens genes, from OCR of the figure and alias matching: TGFB1, SMAD4, FAS
Candidate Mus musculus genes, from OCR of the figure and alias matching: Tgfb1, Smad4, Fas, Smad2, Smad3

Caption: Model describing the effect of a synergy between extracellular TGF-β1 and Hsp90β on downstream signalling in colon cancer cells. a In the presence of TGF-β1 alone, binding to the heterotetrameric TGF-βRI/II receptor complex triggers phosphorylation of Smad2/3 and subsequent activation of Smad4, whereupon the complex moves into the nucleus and triggers transcription of canonical Smad-responsive genes such as VEGF (tumour promoting) and Fas (tumour suppressing). b In the presence of both TGF-β1 and Hsp90β in the extracellular space, when binding of TGF-β1 to the TGF-βRI/II receptor complex is inhibited using SB431542, TGF-β1 and Hsp90β instead bind to αvβ6 integrin, triggering as yet unknown downstream non-Smad signalling pathways, culminating in the transcription of genes which promote metastatic behaviours including migration and anchorage-independent growth (AIG). This alternate pathway does not require inhibition of TGF-βRI/II and is constitutively active in SW620 cells, which represent a later stage of colon cancer compared to SW480 cells
